Organism: Plasmodium falciparum 3D7
Source: Malaria Parasite Metabolic Pathways (MPMP)

Proteins in the map:
- AARP: PF3D7_0423400 (apical asparagine-rich protein AARP)
- ARO: PF3D7_0414900 (armadillo-domain containing rhoptry protein)
- ASP: PF3D7_0405900 (apical sushi protein)
- Clag2: PF3D7_0220800 (cytoadherence linked asexual protein 2)
- Clag3.1: PF3D7_0302500 (cytoadherence linked asexual protein 3.1)
- Clag3.2: PF3D7_0302200 (cytoadherence linked asexual protein 3.2)
- Clag8: PF3D7_0831600 (cytoadherence linked asexual protein 8)
- Clag9: PF3D7_0935800 (cytoadherence linked asexual protein 9)
- Pf34: PF3D7_0419700 (apical merozoite protein)
- RALP: PF3D7_0722200 (rhoptry-associated leucine zipper-like protein 1)
- RAMA: PF3D7_0707300 (rhoptry-associated membrane antigen)
- RAP1: PF3D7_1410400 (rhoptry-associated protein 1)
- RAP2: PF3D7_0501600 (rhoptry-associated protein 2)
- RAP3: PF3D7_0501500 (rhoptry-associated protein 3)
- Rh1: PF3D7_0402300 (reticulocyte binding protein homologue 1 normocyte binding protein 1)
- Rh2a: PF3D7_1320000 (rhoptry protein 2, putative golgi protein 1); PF3D7_1335400 (reticulocyte binding protein 2 homologue a)
- Rh2b: PF3D7_1335300 (reticulocyte binding protein 2 homologue b, ALKBH5)
- Rh4: PF3D7_0424200 (reticulocyte binding protein homologue 4)
- Rh5: PF3D7_0424100 (reticulocyte binding protein homologue 5)
- Rhop148: PF3D7_1366400 (rhoptry protein RHOP148)
- RhopH2: PF3D7_0929400 (high molecular weight rhoptry protein 2)
- RhopH3: PF3D7_0905400 (high molecular weight rhoptry protein 3)
- RON2: PF3D7_1452000 (rhoptry neck protein 2)
- RON3: PF3D7_1252100 (rhoptry neck protein 3)
- RON4: PF3D7_1116000 (rhoptry neck protein 4)
- RON5: PF3D7_0817700 (rhoptry neck protein 5)
- RON6: PF3D7_0214900 (rhoptry neck protein 6)
- ROP14: PF3D7_0613300 (rhoptry protein ROP14)
- ROPE: PF3D7_0203000 (repetitive organellar protein, putative)
- stomatin: PF3D7_0318100 (stomatin-like protein)

This is the pathway Rhoptry neck and bulb proteins during and after invasion

Category: Cell-Cell Interactions > Invasion
